disintegrin and metalloproteinase domain-containing protein 32
KEGG ortholog K16070
Symbol: ADAM32
EC: 3.4.24.-

## Functional classification
* KEGG Orthology (KO) > Brite Hierarchies > Protein families: metabolism > Peptidases and inhibitors
* Peptidases and inhibitors > Metallo peptidases > Family M12: astacin/adamalysin family

## Genes in model organisms
* Homo sapiens (human): ADAM32
* Mus musculus (house mouse): Adam32
* Rattus norvegicus (rat): Adam32

## References
* Choi I et al. Identification and characterization of ADAM32 with testis-predominant gene expression. Gene 304:151-62 (2003) doi:10.1016/S0378-1119(02)01202-7
